Transcription factor: phol (pleiohomeotic like)
Organism: Drosophila melanogaster
Source: DroID transcription factor to gene interactions (part 2 of 2)

Targets from modENCODE-24-JAN-11, continued:
FBgn0031821, FBgn0031842, FBgn0031912, FBgn0032679, FBgn0033059, FBgn0033342, FBgn0033356, FBgn0033466, FBgn0034967, FBgn0035195, FBgn0035411, FBgn0035416, FBgn0035987, FBgn0036125, FBgn0036546, FBgn0036615, FBgn0036660, FBgn0036998, FBgn0036999, FBgn0037010, FBgn0037636, FBgn0039450, FBgn0041161, FBgn0050118, FBgn0051713,
FBgn0052226, FBgn0053199, FBgn0086899, FBgn0250876, FBgn0259234, FBgn0259247, FBgn0259700, FBgn0259979, FBgn0260441, FBgn0260460, FBgn0261014, FBgn0261241, FBgn0261353, FBgn0261381, FBgn0261593, FBgn0261606, FBgn0261613, FBgn0262511, FBgn0262735, FBgn0262742, FBgn0265434, FBgn0266421, FBgn0267727, FBgn0267911, fbl,
Fbl6, Fbw5, FBXO11, Fcp1, fdl, Fem-1, Fen1, feo, FER, Fer1HCH, Fer2LCH, fh, Fib, FIG4, Fili, Fim, Fip1, Fit1, Fitm, Fkbp39, fl(2)d, flfl, fliI, Flo1, Flo2,
flw, Fmr1, foi, fok, for, FoxK, foxo, Fpgs1, fra, frc, frj, Frl, fry, fs(1)h, Fs(2)Ket, fs(2)ltoPP43, fsd, Fsn, FucTB, Fur1, fw, fwe, fy, fz, fz4,
fzr, fzy, g, G9a, Gabat, GABPI, Gale, galla-1, Galphai, Galphaq, Galphas, gammaCOP, gammaTub23C, GAPcenA, Gapvd1, Gas41, GATAd, GatC, gb, Gbeta13F, GC1, GCC185, gcl, Gclc, Gclm,
Gcn5, GCS1, GCS2alpha, GCS2beta, gdl, gdl-ORF39, gek, geminin, Gen, gfzf, Gga, gig, GIIIspla2, gish, Git, Gk1, Gk2, gkt, GlcAT-I, GlcAT-S, Gle1, Glg1, GlnRS, glo, Glos,
GluProRS, Glut4EF, Glys, Gmap, Gmd, GMF, Gmppa, Gmppb, GNBP3, Gnf1, Gnptab, gny, goe, gogo, Golgin104, Golgin97, Gorab, Gp150, Gp93, Gpat4, gpp, Gprk2, Graf, GramD1B, Grasp65,
Grip128, Grip71, Grip84, Grip91, grn, grnd, gro, grp, Grx1, Grx3, Gs1, GstE13, GstO1, gt, Gtpx, gudu, Gug, gukh, gus, gw, Gyc76C, Gyf, gzl, H, H15,
Hacd1, Hacd2, Hacl, hang, Hap40, Hat1, hay, HBS1, Hcf, Hcs, hd, HDAC1, HDAC3, HDAC6, Hecw, heix, Hel25E, Hem, HemK2, heph, HERC2, Herc4, Herp, Hers, Hexim,
hfp, Hgsnat, hh, Hibch, HINT1, HIP-R, Hip14, HipHop, Hipk, HIPP1, His2Av, His3.3A, His3.3B, His4r, HisCl1, HisRS, hiw, Hmbs, Hmgcr, HmgD, Hmgs, HmgZ, Hml, Hmr, Hmt4-20,
Hmu, hng1, HnRNP-K, homer, hook, hop, how, HP1b, HP1c, HP1D3csd, HP4, HP5, Hpf1, Hph, HPS1, HPS4, Hr39, Hr78, Hr96, Hrb27C, Hrb87F, Hrb98DE, hrg, hrm, hry,
Hs2st, Hsc20, Hsc70-3, Hsc70-4, Hsc70-5, Hsepi, Hsf, Hsp110, Hsp60A, Hsp83, HtrA2, hts, htt, Hus1-like, hyd, Hydr1, Hyls1, hyx, I-2, Ibf1, Ibf2, Ice1, icln, ics, Ide,
Idh, Idh3a, Idh3b, Idh3g, Idi, if, ifc, Ifrd1, IFT43, IFT52, IKKbeta, IKKepsilon, IleRS, Ilp6, ImpE3, inaE, inc, Incenp, indra, Indy, Ing5, Ino80, INPP5E, insc, IntS11,
IntS12, IntS6, Invadolysin, Inx2, Ip259, IP3K1, Ip6k, IPIP, iPLA2-VIA, Ir31a, Irbp18, Ire1, IscU, Isha, Iswi, Itgbn, Itpr, ix, jagn, janA, jar, Jarid2, Jasper, jigr1, JIL-1,
jing, JMJD6, Jon65Ai, Jra, JTBR, jumu, Jupiter, jvl, Kap-alpha1, Kap-alpha3, Kap3, Karybeta3, Kat60, kat80, kay, kcc, Kcmf1, KdelR, Kdm3, Kdm4B, Kdm5, kdn, Keap1, Kebab, kek1,
kermit, key, Khc, kibra, kirre, kis, klar, Klc, klg, KLHL18, Klp10A, Klp31E, Klp3A, Klp67A, Klp68D, klu, Kmn1, koi, Kpc1, Kpc2, Kr-h2, kra, kraken, kri, Krn,
KrT95D, krz, ksh, ktub, kud, kuk, kune, kuz, l(1)10Bb, l(1)G0289, l(1)G0320, l(2)05714, l(2)09851, l(2)34Fd, l(2)37Bb, l(2)gl, l(2)k01209, l(2)k14505, l(2)SH0834, l(3)04053, l(3)05822, l(3)07882, l(3)73Ah, l(3)76BDm, l(3)L1231,
l(3)mbt, l(3)neo38, l(3)neo43, l(3)psg2, L2HGDH, La, Lac, lace, Lam, lama, Lamp1, Lamtor2, LanA, LanB1, LanB2, lap, lark, Larp4B, Larp7, Las, Lasp, Lcp9, lds, Leash, lectin-22C,
Lerp, LeuRS-m, levy, lgs, Lhr, lig, lili, lilli, Lim1, lin, lin-28, lin-52, Lint-1, Lint-O, Liprin-alpha, Liprin-beta, Lipt2, Lis-1, Lk6, Lkb1, Lmpt, lncRNA:CR30055, lncRNA:CR32368, lncRNA:CR32582, lncRNA:CR42862,
Lnk, Lnpk, loj, lok, lolal, lost, lov, LPCAT, LpR2, Lpt, lqf, lqfR, Lrch, Lrr47, LSm-4, Lsm12a, LSm3, LSm7, Ltn1, lute, lva, lwr, LysRS, Lztr1, m-cup,
M6, mAcon1, Mad, mad2, Madm, mael, maf-S, Magi, mago, MagR, mahj, mal, mam, MAN1, Map60, MAPk-Ak2, Mapmodulin, Marf, mars, mask, Mat89Ba, mats, Mau2, mbc, MBD-like,
MBD-R2, mbf1, mbl, Mbs, mbt, Mccc1, Mcm10, Mco4, Mcr, MCTS1, Mdh1, Med, MED1, MED10, MED16, MED17, MED19, MED20, MED22, MED26, MED27, MED30, MED31, MED6, MED7,
MED8, Mef2, mEFTs, mEFTu1, Megf8, mei-217, mei-218, mei-38, mei-9, mei-P22, mei-S332, mei-W68, Meics, Meltrin, Membrin, Men-b, MEP-1, MESK2, meso18E, MESR4, MESR6, MetRS, Mettl2, Mettl3, mfrn,
MFS10, MFS15, MFS16, MFS3, Mgat1, Mgat2, Mgat4a, mge, Mgtor, mh, mi, Mi-2, mib1, mib2, Mic26-27, Mical, MICAL-like, MICU3, mid, Mid1, mIF2, mIF3, Miga, mio, mip120,
mip130, mip40, miple2, Mipp2, Miro, mirr, Mis12, Mkk4, Mkp, Mkp3, Mlc-c, mld, mle, MME1, Mms19, mmy, Mnat9, mnb, Mnn1, Mnr, Mob2, Mob4, Moca-cyp, mod, mod(mdg4),
modSP, Moe, moi, Mon1, Mondo, mor, Mpc1, Mpcp2, Mpp6, Mppe, Mps1, MRG15, mri, Mrm2, mrn, MRP, mRpL1, mRpL10, mRpL11, mRpL12, mRpL13, mRpL16, mRpL17, mRpL18, mRpL19,
mRpL2, mRpL21, mRpL22, mRpL23, mRpL24, mRpL27, mRpL28, mRpL3, mRpL32, mRpL33, mRpL34, mRpL36, mRpL39, mRpL4, mRpL41, mRpL42, mRpL43, mRpL44, mRpL46, mRpL47, mRpL48, mRpL50, mRpL51, mRpL52, mRpL53,
mRpL55, mRpS11, mRpS14, mRpS16, mRpS17, mRpS18A, mRpS18B, mRpS18C, mRpS2, mRpS21, mRpS22, mRpS23, mRpS24, mRpS25, mRpS26, mRpS30, mRpS35, mRpS6, mRpS7, mrt, Mrtf, mrva, ms(3)K81, msb1l, msi,
msk, msl-1, msl-2, msn, msps, Mst36Fa, Mst85C, MTA1-like, Mtap, Mtch, mtDNA-helicase, MTF-1, mtgo, mth, mthl1, mthl14, Mtl, mtm, mTor, Mtp, MTPAP, Mtr4, mts, mtSSB, mTTF,
mu2, mub, mud, Mulk, mura, mus201, mus312, mus81, muskelin, Muted, Mvd, Mvk, Mvl, mxc, mxt, Myb, Mybbp1A, myo, Myo31DF, MYPT-75D, mys, Mys45A, N, Naa15-16, Naa30A,
Naa40, Naa60, Naa80, nab, Nab2, Nacalpha, Nadk1a, Nagk, Nak, nan, nanos, NANS, Nap1, Nasp, NAT1, Naxe, NC2alpha, ncd, nclb, ncm, Ncoa6, ND-15, ND-18, ND-19, ND-20,
ND-24, ND-42, ND-51, ND-75, ND-ASHI, ND-B14.5B, ND-B14.7, ND-B17, ND-B17.2, ND-B18, ND-B8, ND-PDSW, ND-SGDH, Ndf, Ndfip, NdufV3, neb, Neb-cGP, Nedd4, Nelf-A, Nelf-E, Nemp, nemy, Neos, Nep1,
nero, nes, NetB, neur, Nf-YA, Nf-YB, Nhe1, Nhe2, Nhe3, Nin, ninaG, NiPp1, Nipped-A, Nipped-B, Nipsnap, nito, NKAIN, Nle, Nlp, nmd, Nmd3, Nmda1, Nmdmc, nmdyn-D6, Nmnat,
nmo, Nmt, Nnf1a, Nnp-1, NO66, Noa36, noc, nocte, nod, noi, Non2, nonC, Nop17l, nop5, Nop56, Nop60B, Nopp140, nord, norpA, not, Not1, Not3, Npc1a, Npc2e, Nph,
Nprl3, Nrg, Nrx-IV, Ns1, Ns2, NSD, Nsf2, nsl1, nst, Nsun2, Nt5c, Ntf-2, Ntf-2r, Nthl1, Ntmt, NTPase, Nuak, nub, Nubp2, Nubpl, nudE, nuf, Nuf2, Nufip, Nup107,
Nup153, Nup154, Nup160, Nup205, Nup358, Nup37, Nup43, Nup50, Nup98-96, nvy, nxf2, oaf, Oatp30B, obst-A, oc, ocm, Ocrl, Oda, odd, Oga, Ogdh, Ogg1, okr, olf413, Opbp,
Orai, orb, orion, ORMDL, Orp8, osa, Oseg1, osi, Ost48, OstDelta, otk, ova, ovo, ox, OXA1L, oxt, oys, p, p23, p24-2, p38a, p38b, p47, p53, P58IPK,
P5CDh1, pAbp, Pabp2, pad, Paf-AHalpha, Paip1, Paip2, Pak, Pak3, pan, PAN3, Panx, PAPLA1, Papss, Papst2, par-1, par-6, park, pasha, Pat1, path, Patronin, Patsas, Pax, pbl,
Pbp49, Pc, Pcf11, pch2, Pcif1, pck, Pcl, pcm, PCNA, PCNA2, Pcyt1, PDCD-5, Pdcd4, Pdha, Pdhb, Pdk, Pdk1, Pdp, Pdp1, Pdrg1, pds5, Pdss2, PDZ-GEF, pea, Pect,
pelo, peng, Pep, Peritrophin-A, pes, Pex1, Pex10, Pex11ab, Pex11c, Pex13, Pex14, Pex16, Pex3, Pez, Pfdn6, Pfk, Pfrx, Pgant5, Pgant6, Pgant7, PGAP2, PGAP3, Pgi, Pgls, Pglym78,
Pgm1, Pgm2a, ph-d, ph-p, Phax, Phb2, Phf5a, PhKgamma, pho, phol, phr6-4, phtf, PI31, Pi3K21B, Pi3K68D, Pi3K92E, Pi4KIIalpha, PICK1, pico, pie, PIG-A, PIG-B, PIG-C, PIG-K, PIG-L,
PIG-M, PIG-N, PIG-O, PIG-P, Pih1D1, Pink1, Pino, pins, Pis, Pisd, pit, pita, Pits, Pitslre, pix, pk, Pka-C1, Pka-R2, pkaap, Pkc98E, Plap, Plc21C, Pldn, PlexA, PlexB,
pll, Plod, plu, PMCA, Pmm2, PMP34, Pngl, PNKP, PNPase, pns, pnt, pnut, PNUTS, pod1, poe, Pof, PolA2, PolD1, PolE4, PolG2, PolI, polo, PolQ, Polr1A, Polr1D,
Polr2A, Polr2B, Polr2C, Polr2E, Polr2H, Polr2I, Polr2J, Polr3C, Polr3E, Polr3H, PolrMT, PolZ2, Pomp, Pop1, Pop2, Pop4, porin, POSH, Poxm, Pp1-87B, Pp2A-29B, Pp2B-14D, Pp2C1, Pp4-19C, Ppa,
Ppat-Dpck, Ppcs, PpD3, ppk29, PPP1R15, Ppt1, pr, PrBP, prd1, prel, Prim1, primo-1, PRL-1, Prm, pros, Prosalpha2, Prosalpha4, Prosalpha5, Prosalpha6, Prosalpha7, Prosap, Prosbeta1, Prosbeta2, Prosbeta5, Prosbeta6,
Prp16, Prp19, Prp3, Prp39, Prp4k, Prp8, prtp, Prx5, Prx6a, Prx6c, ps, Psa, Psc, Psf1, Psf3, PsGEF, Psi, psidin, PSMG1, psq, pst, ptc, Pten, Ptip, PTP-ER,
Ptp10D, Ptp4E, Ptp61F, Ptp69D, Ptpa, Ptpmeg, Ptpmeg2, pug, pum, puml, Pur-alpha, Pus1, Pus10, Pus7, put, px, Pxt, pygo, Pym, Pyroxd1, pyx, pzg, qkr58E-1, qkr58E-2, qkr58E-3,
qless, qm, Qsox1, r, r2d2, Rab10, Rab14, Rab18, Rab2, Rab21, Rab23, Rab27, Rab30, Rab39, Rab3GAP1, Rab4, Rab5, Rab7, Rab8, RabGGTb, RabX1, Rack1, Rad1, Rad60, Raf,
RAF2, RagA-B, RagC-D, Rala, RalGPS, Ran, Ranbp21, Rap1, RapGAP1, raptor, ras, Ras64B, Ras85D, RasGAP1, Rassf, RASSF8, rau, Ravus, raw, Rb97D, Rbbp5, Rbcn-3B, Rbf, Rbf2, Rbfox1,
Rbp1-like, Rbsn-5, Rca1, Rcc1, Rcd-1, Rcd1, Rcd2, Rcd4, Rcd5, rdgA, rdgB, rdgBbeta, rdx, ReepB, Reepl1, Ref1, regucalcin, Rel, Remo, Reph, rept, REPTOR-BP, retm, Rev1, Rfx,
rg, Rga, Rgl, rgr, Rhau, Rheb, rho-4, Rho1, RhoBTB, RhoGAP18B, RhoGAP54D, RhoGAP68F, RhoGAP71E, RhoGAPp190, RhoGDI, RhoGEF2, RhoGEF3, RhoGEF4, RhoL, RhoU, Ric, ric8a, Rich, rictor, Rif1,
Rift, rig, rin, Rint1, RIOK1, RIOK2, Ripalpha, Rlb1, Rm62, RN-tre, RNaseZ, Rnb, Rnf11, RNF220, rngo, rnh1, rno, Rnp4F, RnrS, ro, robo1, robo2, rod, Roe1, rogdi,
roh, Rok, Rop, roq, Rox8, Rpe, rpk, RpL10Ab, RpL13, RpL13A, RpL14, RpL17, RpL18, RpL18A, RpL21, RpL22, RpL23, RpL23A, RpL24, RpL24-like, RpL28, RpL29, RpL3, RpL30, RpL32,
RpL34b, RpL35, RpL36, RpL36A, RpL37-1, RpL37A, RpL38, RpL39, RpL4, RpL40, RpL41, RpL7, RpL7A, RpL8, RpL9, RpLP0, RpLP0-like, RpLP1, RpLP2, Rpn10, Rpn12, Rpn13, Rpn3, Rpn5, Rpn8,
Rpn9, Rpp14a, Rpp14b, Rpp20, Rpp21, Rpp25, RpS11, RpS13, RpS14a, RpS14b, RpS15, RpS15Aa, RpS16, RpS17, RpS18, RpS19a, RpS19b, RpS2, RpS20, RpS21, RpS23, RpS24, RpS25, RpS26, RpS27,
RpS27A, RpS28a, RpS28b, RpS29, RpS3, RpS30, RpS3A, RpS4, RpS5a, RpS6, RpS7, RpS8, Rpt3, Rrp1, Rrp40, Rrp42, Rrp45, Rrp47, Rrp5, Rrp6, Rs1, Rsbp15, Rsf1, rswl, RtcB,
Rtel1, Rtf1, RtGEF, Rtnl1, rtv, rudhira, rumi, rump, rush, rut, rux, RyR, S, S6k, S6KL, SA1, Saf-B, SAK, salm, Sam-S, san, Sans, Sap130, Sap30, Sap47,
Sar1, Sara, Sas-4, Sas-6, Sas10, sau, sax, sba, Sbat, Sbds, sbr, Sc2, SC35, sca, scaf6, SCaMC, Scamp, SCAR, scat, SCCRO, SCCRO3, SCCRO4, sced, Scgbeta, Scm,
scny, SCOT, ScpX, scrt, Scsalpha1, ScsbetaG, scu, Sdc, SdhA, SdhC, sdk, Sec10, Sec13, Sec16, Sec20, Sec22, Sec23, Sec24AB, Sec5, Sec61alpha, Sec61beta, Sec61gamma, Sec63, Secp43, SecS,
Seipin, SelG, SelR, Sema1b, Sema2b, senju, Septin1, Septin2, Septin5, SERCA, Serinc, SerRS, sesB, Sesn, Set, Set2, SF1, SF2, Sf3a2, Sf3b1, Sf3b2, Sf3b3, Sf3b5, Sf3b6, sfl,
Sfmbt, Sfxn2, Sgf11, Sgf29, sgg, sgl, sgll, Sgt, Sgt1, Sh3beta, SH3PX1, shams, Shc, shi, Shmt, shot, shtd, shv, sicily, sick, Sik3, simj, Sin1, Sin3A, sinu,
sip3, Sirt1, Sirt2, Sirt7, siz, skd, SKIP, Skp2, SkpA, SkpB, sktl, sky, sl, Sld5, sle, slgA, Slh, Slik, slim, Slimp, SLIRP2, slmb, slmo, sloth1, sloth2,
slp1, slp2, sls, Slu7, slv, smash, SmB, SMC1, SMC5, SmD1, SmD3, SmE, smg, Smg5, smid, Smn, smo, Smox, Sms, SMSr, Smu1, Smurf, Smyd4-1, Smyd4-4, Smyd5,
SmydA-3, snama, Snap29, Snapin, snf, SNF4Agamma, sni, Snr1, Snrk, snRNP-U1-70K, snRNP-U1-C, SNRPG, sns, Snx16, Snx27, Snx3, Socs16D, Socs36E, Socs44A, Sod1, Sod2, sofe, sol, Son, sordd1,
sordd2, sotv, Sox102F, Sox14, Sox15, Sox21b, SoxN, SoYb, sp3, spag, spas, Spase22-23, Spc105R, spd-2, spdi, SpdS, Spec2, spen, Spg7, spi, spict, spidey, Sply, Spn, spn-A,
spn-B, Spn27A, Spn55B, Spn88Eb, SPoCk, spoon, SppL, Spps, spri, Sps1, Sps2, Spt, Spt-I, spt4, Spt7, Sptz, sqd, sqh, squ, sqz, sr, sra, Sras, Src42A, Src64B,
SREBP, Srg3, srl, Srp14, Srp19, Srp54, Srp54k, Srp68, Srp72, Srp9, Srrm1, Srrm234, srw, Srx, Sry-beta, Ssadh, Ssb-c31a, Ssdp, ssh, Ssl1, ssp2, ssp3, SsRbeta, Ssu72, ssx,
sta, Start1, stas, Stat92E, stau, stc, stck, ste24a, step, stg, sti, Stim, Sting, Stip1, Strn-Mlck, Stt3A, Stt3B, sturkopf, stwl, stx, sty, Su(dx), Su(fu), Su(H), su(Hw),
su(sable), Su(Tpl), Su(var)2-10, Su(var)2-HP2, Su(var)205, Su(var)3-3, Su(var)3-7, Su(z)12, Su(z)2, Sugb, Sumo, Surf1, sut1, SuUR, Suv3, Svip, svp, svr, sw, swa, SWIP, Swip-1, sws, Sws1, Syb,
syd, Sym, Synd, Sys1, Syt14, Syx16, Syx5, Syx6, Syx8, T48, Tab2, Taf11, TAF1B, TAF1C-like, Taf2, Taf3, Taf4, Taf6, Taf7, Taf9, tai, Tailor, Taldo, Tango10, Tango14,
Tango5, Tango6, tant, Tao, Tap42, tara, Targ3, tay, Taz, Tbc1d15-17, Tbc1d22, TBC1D23, Tbca, Tbcd, Tbh, Tcs5, Tctp, Tdg, Tdrd3, tefu, Teh1, tej, temp, Ten-m, TFAM,
TfIIA-L, TfIIB, TfIIS, tgo, Tgs1, THADA, thoc7, ThrRS, Tif-IA, Tim8, Tim9a, tin, Tip60, Tis11, tko, tkv, Tm1, TM9SF2, Tmem131, Tmem18, Tmem214, TMEM216, Tmem43, Tmep, Tmf,
Tmhs, tmod, Tmtc3, tna, Tnks, Tnpo, Tnpo-SR, Tob, toc, tok, Toll-6, Tollo, Tom20, Tom40, Tom7, Tomosyn, Top1, Top3alpha, Topors, Torsin, tos, Tpc1, Tpi, Tpr2, tra,
tra2, Traf4, Traf6, tral, TRAM, Trax, trbd, trbl, Trc8, Trf, Trf4-1, trio, Trl, Trm1, Trmt6, trn, Trp1, TrpRS, trr, Trs23, Trx2, Trxr1, TrxT, Tsen2, Tsen34,
Tsf2, tsh, Tsp26A, Tsp39D, Tsp3A, Tsp42Ed, Tsp42Ee, Tsp86D, Tsp96F, tsr, tsu, Ttc19, Ttc7, Tti1, ttk, TTLL12, TTLL4A, TTLL5, ttm50, ttv, tty, tub, Tudor-SN, tum, tup,
tutl, tweek, twin, twr, twy, Txl, tyf, TyrRS, TyrRS-m, U2af38, U3-55K, U4-U6-60K, Uba1, Uba3, Uba4, Ubc2, Ubc6, UbcE2H, Ube3a, Ube4B, Ubi-p63E, ubl, UBL3, Ubqn, Ubr3,
Uch-L5, Ucp4A, Uev1A, Ufd1, Ufl1, Ugalt, UGP, Ugt316A1, unc, unc-104, Unc-115a, unc-119, unc-13, Unc-76, Unc50, und, unk, upd1, upSET, Uqcc1, UQCR-6.4, UQCR-C1, UQCR-C2, UQCR-Q, Urod,
Uros1, Use1, ush, usp, Usp1, Usp10, Usp12-46, Usp14, Usp15-31, Usp16-45, Usp2, Usp20-33, Usp30, Usp47, Usp5, Utx, uzip, ValRS, Vamp7, vap, Vap33, vari, Vav, velo, ver,
Vha100-1, Vha14-1, Vha16-1, Vha16-5, Vha36-1, Vha55, Vha68-1, VhaAC45, VhaM9.7-a, VhaM9.7-b, VhaPPA1-1, Vhl, vig, vig2, vih, vimar, vir, vkg, vlc, Vlet, vls, vn, vnc, Vps13, Vps13B,
Vps13D, Vps2, Vps24, Vps28, Vps33B, Vps35, Vps36, Vps39, Vps4, Vps50, Vps52, Vps60, Vps8, vret, Vrp1, vsg, Vsp37A, Vsx2, Vta1, wac, wal, wap, wapl, wash, waw,
Wbp2, wcy, wda, wdb, wde, Wdfy2, wdn, Wdr24, Wdr33, Wdr37, Wdr62, WDR79, Wdr92, wds, wech, wek, wls, wmd, wnd, Wnt4, woc, wrd, WRNexo, wts, wupA,
X11L, x16, Xbp1, Xe7, XNP, Xpac, Xrcc2, Xrp1, Xxylt, yata, yem, yki, YL-1, YME1L, Ype, Ypel, Ythdc1, Ythdf, Z600, ZAP3, ZC3H3, Zcchc7, zda, zetaCOP, zf30C,
Zif, Zip102B, Zip88E, Zip99C, Zn72D, ZnT41F, ZnT63C, Zpr1, zuc, Zw, Zw10, Zyx
